dicloran
Mus musculus, Comparative Toxicogenomics Database, MeSH C004354

Interactions in context:
- dicloran binds to and results in increased activity of NR1I2 protein (PMID 33049310)
- dicloran binds to and results in increased activity of PPARG protein (PMID 33049310)
